Transport systems of one family in the Transporter Classification Database (Porters (uniporters, symporters, antiporters)).

Anion transporter of unknown specificityArchaeaAnion transporter of Methanospirillum hungatei (Q2FMC1)
  Substrates: anion
  Protein: MHUN_RS10110 (Q2FMC1) - Anion transporter - Methanospirillum hungatei (strain JF-1 / DSM 864) - 14 TMS - Cell membrane / Multi-pass membrane protein

Renal sodium:sulfate cotransporter (Ssc) (NaS1-1) (also transports thiosulfate and selenate) (Li and Pajor, 2003)Animals Ssc of Rattus norvegicus
  Substrates: sodium(1+)
  Protein: Slc13a1 (Q07782) - Solute carrier family 13 member 1 - Rattus norvegicus (Rat) - 14 TMS - Membrane / Multi-pass membrane protein
  PMIDs: 7690140, 7816544

The brush boarder intestinal and renal electrogenic, Na+-dependent, low affinity (0.1-4.0mM), dicarboxylate (succinate, fumarate, malate, α-ketoglutarate, oxaloacetate, L- and D-glutamate, and citrate):H+ cotransporter, NaDC-1 or SDCT1. Animals NaDC-1 or SDCT1 of Rattus norvegicus (O35055)
  Substrates: sodium(1+)
  Protein: Slc13a2 (O35055) - Solute carrier family 13 member 2 - Rattus norvegicus (Rat) - 14 TMS - Cell membrane / Multi-pass membrane protein
  PMIDs: 9228014, 9691021, 9694847, 15632090

The basolateral intestinal and renal electrogenic, Na+-dependent high affinity (2-50µM) dicarboxylate:(Na+)3 cotransporter (NaDC-3) (substrate range similar to that of NDC-1 except that tricarboxylates are transported with very low affinity). Na+:succinate = 3:1. Also transports N-acetyl-L-aspartate, an abundant amino acid in the nervous system (Yodoya et al., 2006). Animals NaDC-3 of Rattus norvegicus
  Substrates: sodium(1+), dicarboxylic acid dianion
  Protein: Slc13a3 (Q9Z0Z5) - Na(+)/dicarboxylate cotransporter 3 - Rattus norvegicus (Rat) - 12 TMS - Membrane / Multi-pass membrane protein
  PMIDs: 9920886, 10207168

Basolateral Na+: di- and tricarboxylate (succinate cis-aconitate, citrate, etc.) cotransporter, fNaDC-3 Animals fNaDC-3 of Pseudopleuronectes americanus (the winter flounder)
  Substrates: sodium(1+), dicarboxylic acid dianion, tricarboxylic acid trianion
  Protein: Q9W7I2 - fNaDC-3 aka NADC3 - Pseudopleuronecta americanus (Winter flounder) - 12 TMS - Membrane / Multi-pass membrane protein
  PMIDs: 10400635

The tonoplast dicarboxylate (malate) transporter, AttDT (Kovermann et al., 2007).PlantsAttDT of malate:Na+ symporter of Arabidopsis thaliana
  Substrates: citrate salt, malate(2-)
  Protein: TDT (Q8LG88) - Tonoplast dicarboxylate transporter - Arabidopsis thaliana (Mouse-ear cress) - 12 TMS - Vacuole membrane / Multi-pass membrane protein
  PMIDs: 12947042, 14593172, 15728336

Low affinity dicarboxylate:Na+ symporter, NaDC1 (INDY1) (relative affinities: succinate > fumarate > α-ketoglutarate > malate > lactate > maleate) (Fei et al., 2003)AnimalsNaDC1 of Caenorhabditis elegans
  Substrates: sodium(1+), dicarboxylic acid dianion
  Protein: nac-1 (Q93655) - Sodium-dependent low-affinity dicarboxylate transporter 1 - Caenorhabditis elegans - 12 TMS - Membrane / Multi-pass membrane protein
  PMIDs: 12480943, 9851916

High affinity dicarboxylate:Na+ symporter, NaDC2 (INDY2) (relative affinities: fumarate > malate > α-ketoglutarate > maleate > succinate > lactate) (Fei et al., 2003)AnimalsNaDC2 of Caenorhabditis elegans
  Substrates: sodium(1+), dicarboxylic acid dianion, 2-oxoglutarate(2-), malate(2-), succinate(2-), fumarate(2-), maleate(2-), lactate
  Protein: nac-3 (Q21339) - Sodium-dependent high-affinity dicarboxylate transporter 3 - Caenorhabditis elegans - 12 TMS - Membrane / Multi-pass membrane protein
  PMIDs: 12480943, 9851916

Na+-coupled citrate transporter (NaCT) (Km=18μM) (also may transport dicarboxylates and other tricarboxylates with lower affinity) (Inoue et al., 2002). Na+:citrate = 3-4:1 (Wada et al., 2006). AnimalsNaCT of Homo sapiens
  Substrates: sodium(1+), citrate salt, dicarboxylic acid dianion, tricarboxylic acid trianion
  Protein: SLC13A5 (Q86YT5) - Na(+)/citrate cotransporter - Homo sapiens (Human) - 13 TMS - Membrane / Multi-pass membrane protein
  OMIM: 608305
  PMIDs: 12445824, 14702039, 15489334, 19159218, 16625196

Cation-independent, electroneutral tri- and di-carboxylate transporter with a preference for tricarboxylates, Indy (I'm not dead yet) [When Indy is mutated flies live about twice as long as wild type] (Inoue et al., 2002)AnimalsIndy of Drosophila melanogaster (Q9VVT2)
  Substrates: dicarboxylic acid dianion, tricarboxylic acid trianion
  Protein: Indy (Q9VVT2) - Protein I'm not dead yet - Drosophila melanogaster (Fruit fly) - 12 TMS - Basolateral cell membrane / Multi-pass membrane protein
  PMIDs: 12186628, 10731132, 12537572, 12537569, 10581279, 11118146, 12391301

The Na+:dicarboxylate (2:1) symporter, SdcS (catalyzes succinate:succinate antiport as well as electroneutral symport in reconstituted proteoliposomes (Hall and Pajor, 2007; Joshi and Pajor, 2009)
  Example: SdcS of Staphylococcus aureus (Q2FFH9) [Bacteria]
  Substrates: lithium(1+), sodium(1+), dicarboxylic acid dianion, malate(2-), succinate(2-), fumarate(2-)
  Protein: sdcS (Q2FFH9) - Sodium-dependent dicarboxylate transporter SdcS - Staphylococcus aureus (strain USA300) - 15 TMS - Cell membrane / Multi-pass membrane protein
  PMIDs: 16517273

The aerobic dicarboxylate (succinate, fumarate, malate) transporter, DcsT (Teramoto et al., 2008).BacteriaDcsT of Corynebacterium glutamicum (A4QAL6)
  Substrates: dicarboxylic acid dianion, malate(2-), succinate(2-), fumarate(2-)
  Protein: A4QAL6 - Putative uncharacterized protein - Corynebacterium glutamicum (strain R) - 15 TMS - Cell outer membrane / Lipid-anchor
  PMIDs: 17379713

The Na+-coupled dicarboxylate transporter, SdcL (transports aspartate, α-ketoglutarate and oxaloacetate with low affinity) (Strickler et al., 2009).
  Example: SdcL of Bacillus licheniformis (Q65NC0) [Bacteria]
  Substrates: sodium(1+), dicarboxylic acid dianion, oxaloacetate(2-), 2-oxoglutarate(2-), malate(2-), succinate(2-), fumarate(2-)
  Protein: Q65NC0 - Putative uncharacterized protein - Bacillus licheniformis (strain DSM 13 / ATCC 14580) - 14 TMS - Cell inner membrane / Multi-pass membrane protein
  PMIDs: 15383718, 15461803

solute carrier family 13 (sodium/sulfate symporters), member 4, NaS2. Transports anions such as sulfate, thiosulfate and selenate (Bergeron et al. 2013).
  Example: Eukaryota Metazoa SLC13A4 of Homo sapiens
  Substrates: sodium(1+), sulfate, thiosulfate(2-), selenate
  Protein: SLC13A4 (Q9UKG4) - Solute carrier family 13 member 4 - Homo sapiens (Human) - 12 TMS - Membrane / Multi-pass membrane protein
  PMIDs: 10535998, 12853948, 12690205, 15489334, 15607730

Solute carrier family 13 member 3 (Na+/dicarboxylate cotransporter 3) (NaDC-3) (hNaDC3) (Sodium-dependent high-affinity dicarboxylate transporter 2) (Bergeron et al. 2013).
  Example: Eukaryota Metazoa S13A3 of Homo sapiens
  Substrates: sodium(1+), dicarboxylic acid dianion
  Protein: SLC13A3 (Q8WWT9) - Na(+)/dicarboxylate cotransporter 3 - Homo sapiens (Human) - 13 TMS - Cell membrane / Multi-pass membrane protein
  PMIDs: 10794676, 14702039, 11780052, 15489334, 17974005, 17426067

Solute carrier family 13 member 1 (Renal and intestinal sodium/sulfate cotransporter) (Na+/sulfate cotransporter) (hNaSi-1). Also transports thiosulfate and selenium. It is inhibited by many di- and tri-valent organic and inorganic anions (Markovich 2013).
  Example: Eukaryota Metazoa SLC13A1 of Homo sapiens
  Substrates: sodium(1+), anion, thiosulfate(2-), selenium atom
  Protein: SLC13A1 (Q9BZW2) - Solute carrier family 13 member 1 - Homo sapiens (Human) - 14 TMS - Membrane / Multi-pass membrane protein
  PMIDs: 11161786, 14702039

Solute carrier family 13 member 2 (Na /di- and tricarboxylate cotransporter 1) (NaDC-1) (Renal sodium/dicarboxylate cotransporter). Transports citrate and other Krebs cycle intermediates across the apical membrane of kidney proximal tubules and small intestinal cells (Pajor and Sun 2010; Bergeron et al. 2013). Transmembrane helices 7 and 11 in NaDC1 contains residues critical for function (Pajor and Sun 2010; Pajor et al. 2011). The mouse ortholog can transport succinate and adipate, but the rabbit transporter transports only succinate. Multiple amino acids in TMSs 8, 9 and 10 contribute to the transport of adipate, and A504 plays an important role while TMSs 3 and 4 function in substrate recognitioin (Oshiro and Pajor 2006; Oshiro et al. 2006). Pajor and Randolph 2005 have provided evidence for large-scale changes in the structure of NaDC-1 during the transport cycle.
  Example: Eukaryota Metazoa SLC13A2 or NaDC1 of Homo sapiens
  Substrates: sodium(1+), citrate salt, dicarboxylic acid dianion
  Protein: SLC13A2 (Q13183) - Solute carrier family 13 member 2 - Homo sapiens (Human) - 13 TMS - Membrane / Multi-pass membrane protein
  PMIDs: 8967342, 14702039, 15489334, 17470169

Organic acid transporter, SdcF. Transports succinate, malate, fumarate, tartrate and oxaloacetate (A. Pajor, personal communication)
  Example: Bacteria Firmicutes SdcF of Bacillus licheniformis
  Substrates: tartrate, oxaloacetate(2-), malate(2-), succinate(2-), fumarate(2-)
  Protein: Q65MM0 - Sodium/sulphate symporter - Bacillus licheniformis (strain DSM 13 / ATCC 14580) - 13 TMS

Solute carrier family 13, Slc13a1; Sodium/sulfate symporter, member 1, NaS1 of 583 aas and 14 TMSs. Na+-sulfate cotransport is inhibited by thiosulfate, selenate, molybdate and tungstate (Markovich et al. 2008).
  Example: Eukaryota Metazoa NaS1 of Danio ririo
  Substrates: sodium(1+), sulfate
  Protein: slc13a1 (Q6PE27) - Solute carrier family 13 (Sodium/sulphate symporters), member 1 - Danio rerio (Zebrafish) - 14 TMS

Inorganic phosphate transporter, Pho87 Yeast Pho87 of Saccharomyces cerevisiae
  Substrates: phosphate(3-), selenite(2-)
  Protein: PHO87 (P25360) - Inorganic phosphate transporter PHO87 - Saccharomyces cerevisiae (strain ATCC 204508 / S288c) (Baker's yeast) - 10 TMS - Membrane / Multi-pass membrane protein
  PMIDs: 1964349, 1574125, 8598055, 14562106, 12872131, 16847258

Vacuolar low affinity phosphate transporter, Pho91 (Estrella et al., 2008)YeastPho91 of Saccharomyces cerevisiae (P27514)
  Substrates: phosphate(3-), selenite(2-)
  Protein: PHO91 (P27514) - Low-affinity phosphate transporter PHO91 - Saccharomyces cerevisiae (strain ATCC 204508 / S288c) (Baker's yeast) - 12 TMS - Membrane / Multi-pass membrane protein
  PMIDs: 7900425, 9169873, 2169608, 14562106, 12872131, 17330950, 17563356, 18407956

Low affinity phosphate transporters (881aas). Also transports selenite (Lazard et al., 2010).
  Example: Eukaryota Fungi Pho90 of Saccharomyces cerevisiae (P39535)
  Substrates: phosphate(3-), selenite(2-)
  Protein: PHO90 (P39535) - Low-affinity phosphate transporter PHO90 - Saccharomyces cerevisiae (strain ATCC 204508 / S288c) (Baker's yeast) - 12 TMS - Membrane / Multi-pass membrane protein
  PMIDs: 7754713, 8641269, 11779791, 12821119, 14562106, 20133652

Contractile vacuole phosphate:Na+ symporter of 727 aas and 12 TMSs, Pho91 (Pho90; Pho87). Has an N-terminal SPX domain and a C-terminal anion permease domain. Plays an indirect role in pyrophosphate and oligophosphate synthesis (Jimenez and Docampo 2015). Pyrophosphate stimulates the phosphate-sodium symporter of Trypanosoma brucei acidocalcisomes and Saccharomyces cerevisiae vacuoles (Potapenko et al. 2019).
  Example: Eukaryota Kinetoplastida Pho91 of Trypanosoma cruzi
  Substrates: sodium(1+), phosphate(3-)
  Protein: Q4DX24 - Sodium/sulphate symporter, putative - Trypanosoma cruzi (strain CL Brener) - 12 TMS

2-oxoglutarate:malate antiporter (SodiTl) Eukaryota Viridiplantae SodiTl of Spinacia oleracea
  Substrates: 2-oxoglutarate(2-)
  Protein: DIT1 (Q41364) - Dicarboxylate transporter 1, chloroplastic - Spinacia oleracea (Spinach) - 14 TMS - Plastid / Multi-pass membrane protein
  PMIDs: 7873543

Citrate:succinate antiporter Bacteria CitT of E. coli (P0AE74)
  Substrates: citrate salt, succinate(2-)
  Protein: citT (P0AE74) - Citrate/succinate antiporter - Escherichia coli (strain K12) - 12 TMS - Cell inner membrane / Multi-pass membrane protein
  PMIDs: 8905232, 9278503, 16738553, 9696764

L-tartrate:succinate antiporter, TtdT (YgjE). (also takes up both L-tartrate and succinate; does not transport D-tartrate) (Kim and Unden, 2007).Bacteria TtdT (YgjE) of E. coli (P39414)
  Substrates: eliglustat tartrate, succinate(2-)
  Protein: ttdT (P39414) - L-tartrate/succinate antiporter - Escherichia coli (strain K12) - 11 TMS - Cell inner membrane / Multi-pass membrane protein
  PMIDs: 3297921, 9278503, 16738553, 7984428, 9696764, 15919996, 16804186, 17172328

The pmf-dependent citrate uptake system, Cit1 (Urbany and Neuhaus, 2008)BacteriaCit1 of Erwinia carotovora subsp. atroseptica (Q6D017)
  Substrates: citrate salt
  Protein: Q6D017 - Cit1 - Erwinia carotovora subsp. atroseptica (Pectobacterium atrosepticum) - 12 TMS - Membrane / Multi-pass membrane protein
  PMIDs: 15263089

Putative anion (tri- or di-carboxylic acid) transporter of 477 aas, YbhI.
  Example: Bacteria Proteobacteria YbhI of E. coli
  Protein: ybhI (P75763) - Inner membrane protein YbhI - Escherichia coli (strain K12) - 15 TMS - Cell inner membrane / Multi-pass membrane protein

-oxoglutarate:malate antiporter (SodiTl) Plant chloroplasts SodiTl of Spinacia oleracea

Sulfur-deprivation response protein Cyanobacteria SdrP of Synechocystis
  Protein: sll0640 (P72958) - Uncharacterized transporter sll0640 - Synechocystis sp. (strain ATCC 27184 / PCC 6803 / Kazusa) - 10 TMS - Cell membrane / Multi-pass membrane protein
  PMIDs: 8905231

Antimonite resistance protein (inducible by both arsenite and antimonite although arsenite resistance was not detected)ArchaeaArsB of Halobacterium spNRC-1 (AAG20642)
  Substrates: antimonite
  Protein: Q9HMC9 - ArsB - Halobacterium sp. - 12 TMS - Mitochondrion inner membrane / Multi-pass membrane protein
  PMIDs: 11016950

The Na+/sulfate symporter, Slt1 (Pootakham et al., 2010)
  Example: Slt1 of Chlamydomonas reinhardtii (A8IJF8) [Algae]
  Substrates: sodium(1+), sulfate
  Protein: SLT1 (A8IJF8) - Sodium/sulfate cotransporter 1 - Chlamydomonas reinhardtii (Chlamydomonas smithii) - 13 TMS
  PMIDs: 17932292

The Na+/sulfate symporter, Slt2 (Pootakham et al., 2010)
  Example: Slt2 of Chlamydomonas reinhardtii (A8IHV5) [Algae]
  Substrates: sodium(1+), sulfate
  Protein: SLT2 (A8IHV5) - Sodium/sulfate cotransporter 2 - Chlamydomonas reinhardtii (Chlamydomonas smithii) - 13 TMS
  PMIDs: 17932292

Na+:SO4= symporter
  Example: Bacteria Firmicutes Na+:So4 symporter of Bacillus halodurans (Q9K7H7)
  Substrates: sodium(1+), sulfate
  Protein: Q9K7H7 - Sodium/sulfate symporter - Bacillus halodurans - 14 TMS
  PMIDs: 11058132

The oxyanion (molybdate, sulfate, tungstate and vanidate) permease PerO (Gisin et al., 2010).
  Example: Bacteria Proteobacteria PerO of Rhodobacter capsulatus (D5AQ60)
  Substrates: sulfate, vanadium oxoanion, molybdate, tungstate
  Protein: RCAP_RS04415 (D5AQ60) - Divalent ion symporter - Rhodobacter capsulatus (strain ATCC BAA-309 / NBRC 16581 / SB1003) - 10 TMS
  PMIDs: 20418398

Uncharacterized protein of 426 aas.
  Example: Bacteria Proteobacteria UP of E. coli
  Protein: E4P9F4 - Uncharacterized protein - Escherichia coli O83:H1 (strain NRG 857C / AIEC) - 11 TMS

Putative uncharacterized permease of 610 aas, YfbS
  Example: Bacteria Proteobacteria YfbS of E. coli
  Protein: yfbS (P0AFU2) - Uncharacterized transporter YfbS - Escherichia coli (strain K12) - 13 TMS - Cell inner membrane / Multi-pass membrane protein

Hypothetical Na+ cotransporter, Orfl Archaea Orfl of Methanococcus jannaschii
  Substrates: sodium(1+)
  Protein: MJ0672 (Q58086) - Uncharacterized transporter MJ0672 - Methanocaldococcus jannaschii (strain ATCC 43067 / DSM 2661 / JAL-1 / JCM 10045 / NBRC 100440) (Methanococcus jannaschii) - 13 TMS - Cell membrane / Multi-pass membrane protein
  PMIDs: 8688087

Dicarboxylate (succinate, fumarate, malate) transporter, vcINDY. The 3-d structure is known to 3.2 Å resolution with citrate and Na+ bound (Mancusso et al. 2012). INDY may also transport citrate, glutamate and sulfate with low affinity. It can use Na+ or Li+ as the cotransported cation. MtrF (TC# 2.A.68.1.2) and YdaH (TC# 2.A.68.1.4) have been shown to have similar 3-d folds as vcINDY (Vergara-Jaque et al. 2015), confirming the assignment of these two families to the same superfamily (Prakash et al. 2003). Solvent accessibility studies suggested differential substrate effects in a multistep mechanism where Na+ binding drives a conformational change, involving rearrangement of the substrate binding site-associated re-entrant hairpin loops (Sampson et al. 2020).
  Example: Bacteria Proteobacteria INDY of Vibrio cholerae
  Substrates: lithium(1+), sodium(1+), citrate salt, glutamate(2-), malate(2-), succinate(2-), fumarate(2-)
  Protein: Q9KNE0 - Transporter, NadC family - Vibrio cholerae serotype O1 (strain ATCC 39315 / El Tor Inaba N16961) - 15 TMS
  Structures: 4F35, 5UL7, 5UL9, 5ULD, 5ULE

The Na+-dependent C4-dicarboxylate (fumarate, succinate) uptake transporter, SdcA of 425 aas and 15 TMSs (Rhie et al. 2014).
  Example: Bacteria Proteobacteria SdcA of Actinobacillus succinogene
  Substrates: succinate(2-), fumarate(2-)
  Protein: A6VL35 - Anion transporter - Actinobacillus succinogenes (strain ATCC 55618 / 130Z) - 15 TMS

Putative cation transporter of 370 aas and 11 TMSs.
  Example: Archaea Euryarchaeota The putative cation transporter of Methanosarcina mazei (gi 21227352)
  Protein: Q8PXG8 - Cation transporter - Methanosarcina mazei (Methanosarcina frisia) - 11 TMS - Membrane / Multi-pass membrane protein
  PMIDs: 12125824

DUF1646 protein of 351 aas and 10 TMSs
  Example: Archaea Crenarchaeota DUF1646 protein of Pyrobaculum neutrophilum (Thermoproteus neutrophilus)
  Protein: B1YBI9 - Uncharacterized protein - Pyrobaculum neutrophilum (strain DSM 2338 / JCM 9278 / V24Sta) - 10 TMS

DUF1646 protein of 359 aas and 10 TMSs
  Example: Bacteria Firmicutes DUF1646 protein of Caldicellulosiruptor obsidiansis
  Protein: D9TGI3 - Uncharacterized protein - Caldicellulosiruptor obsidiansis (strain ATCC BAA-2073 / strain OB47) - 10 TMS

Together, these records describe The Divalent Anion:Na+ Symporter (DASS) Family (TC 2.A.47).